Organism: Bos taurus
Type: enzyme
General function: Involved in hydrogen ion transmembrane transporter acti
Specific function: Mitochondrial membrane ATP synthase (F(1)F(0) ATP synthase or Complex V) produces ATP from ADP in the presence of a proton gradient across the membrane which is generated by electron transport complexes of the respiratory chain. F-type ATPases consist of two structural domains, F(1) - containing the extramembraneous catalytic core, and F(0) - containing the membrane proton channel, linked together by a central stalk and a peripheral stalk. During catalysis, ATP synthesis in the catalytic domain of F(1) is coupled via a rotary mechanism of the central stalk subunits to proton translocation. Part of the complex F(0) domain. Minor subunit located with subunit a in the membrane.

Associated metabolites
Hydrogen

Protein: ATP synthase subunit g, mitochondrial (gene ATP5L, UniProt Q28852, BMDBP00748)